Curated chemical-gene interactions, Comparative Toxicogenomics Database
Organism: Homo sapiens

The compound results in decreased degradation of mRNA:
- RNY1, RNY3, RNY4, RNY5 (PMID 10455152)

The compound results in decreased activity of protein:
- CASP3 (PMID 12907145)

The compound results in increased secretion of protein:
- IL1B (PMID 35925383)

The compound results in decreased degradation of protein:
- SNRNP70 (PMID 10455152)

Interactions in context:
- the compound inhibits the reaction [phenethyl isothiocyanate results in increased expression of BAX protein] (PMID 16054126)
- the compound inhibits the reaction [MK-8776 results in increased expression of CASP1 protein] (PMID 37406967)
- the compound inhibits the reaction [Topotecan results in increased cleavage of CASP2 protein] (PMID 19812371)
- the compound inhibits the reaction [2-(3'-methoxyphenyl)-6-pyrrolidinyl-4-quinazolinone results in increased cleavage of CASP3 protein] (PMID 23523585)
- the compound inhibits the reaction [3-(2-hydroxy-4-(1,1-dimethylheptyl)phenyl)-4-(3-hydroxypropyl)cyclohexanol results in increased activity of CASP3 protein] (PMID 33174160)
- the compound inhibits the reaction [5-methylselenylmethyl-2'-deoxyuridine results in increased activity of CASP3 protein] (PMID 22002103)
- the compound inhibits the reaction [5-phenylselenylmethyl-2'-deoxyuridine results in increased activity of CASP3 protein] (PMID 22002103)
- the compound inhibits the reaction [8-bromo-7-methoxychrysin results in increased activity of CASP3 protein] (PMID 20632440)
- the compound inhibits the reaction [Arsenic Trioxide results in increased activity of CASP3 protein] (PMID 18566239)
- the compound inhibits the reaction [Benzalkonium Compounds analog results in increased cleavage of CASP3 protein] (PMID 31982400)
- the compound inhibits the reaction [bis(2-hydroxy-2-ethylbutanoato)oxochromate(V) results in increased activity of CASP3 protein] (PMID 14572611)
- the compound inhibits the reaction [Cetylpyridinium results in increased cleavage of CASP3 protein] (PMID 31982400)
- the compound inhibits the reaction [danthron results in increased activity of CASP3 protein] (PMID 21126053)
- the compound inhibits the reaction [deoxynivalenol results in decreased expression of and results in increased cleavage of CASP3 protein] (PMID 35925383)
- the compound inhibits the reaction [Dichlorvos results in increased activity of CASP3 protein] (PMID 17681413)
- the compound inhibits the reaction [diepoxybutane results in increased activity of CASP3 protein] (PMID 14998682)
- the compound inhibits the reaction [Endosulfan results in increased activity of CASP3 protein] (PMID 20361990)
- the compound inhibits the reaction [flubendazole results in increased cleavage of CASP3 protein] (PMID 32652169)
- the compound inhibits the reaction [IL1B protein results in increased activity of CASP3 protein] (PMID 17404069)
- the compound inhibits the reaction [NCX 4040 results in increased cleavage of and results in increased activity of CASP3 protein] (PMID 16282376)
- the compound inhibits the reaction [nilotinib results in increased cleavage of CASP3 protein] (PMID 26549707)
- the compound inhibits the reaction [phenethyl isothiocyanate results in increased activity of CASP3 protein] (PMID 16054126)
- the compound inhibits the reaction [Potassium Dichromate results in increased activity of CASP3 protein] (PMID 14572611)
- the compound inhibits the reaction [Resveratrol results in increased cleavage of CASP3 protein] (PMID 24264887)
- the compound inhibits the reaction [TP53 protein affects the reaction [chromium hexavalent ion results in increased activity of CASP3 protein]] (PMID 16166740)
- the compound inhibits the reaction [xanthorrhizol results in increased expression of and results in increased activity of CASP3 protein] (PMID 34664399)
- [the compound results in decreased activity of CASP3 protein] which results in decreased susceptibility to 10-methoxy-2,2-dimethyl-2,6-dihydropyrano(3,2-c)quinolin-5-one (PMID 20833157)
- [the compound results in decreased activity of CASP3 protein] which results in decreased susceptibility to 1-(3',4',5'-trimethoxyphenyl)-3-(3'',4''-dimethoxy-2'-hydroxyphenyl)propane (PMID 20674558)
- [the compound results in decreased activity of CASP3 protein] which results in decreased susceptibility to flavanone (PMID 22056764)
- [the compound results in decreased activity of CASP3 protein] which results in decreased susceptibility to Hydrazones (PMID 22056764)
- [the compound results in decreased activity of CASP3 protein] which results in decreased susceptibility to methyl antcinate A (PMID 20557081)
- [the compound results in decreased activity of CASP3 protein] which results in decreased susceptibility to Resveratrol (PMID 15827328)
- the compound inhibits the reaction [Endosulfan results in increased activity of CASP7 protein] (PMID 20361990)
- the compound inhibits the reaction [Cladribine results in increased cleavage of CASP8 protein] (PMID 15516989)
- the compound inhibits the reaction [fludarabine results in increased cleavage of CASP8 protein] (PMID 15516989)
- the compound inhibits the reaction [Mustard Gas results in increased activity of CASP8 protein] (PMID 20226831)
- the compound inhibits the reaction [Irinotecan results in increased activity of CASP9 protein] (PMID 22898888)
- the compound inhibits the reaction [Mustard Gas results in increased activity of CASP9 protein] (PMID 20226831)
- the compound inhibits the reaction [NCX 4040 results in decreased expression of CCND1 protein] (PMID 16282376)
- the compound inhibits the reaction [NCX 4040 results in increased cleavage of CTNNB1 protein] (PMID 16282376)
- the compound promotes the reaction [nickel chloride results in increased expression of CXCL8 protein] (PMID 38104653)
- pyrazolanthrone inhibits the reaction [the compound promotes the reaction [nickel chloride results in increased expression of CXCL8 protein]] (PMID 38104653)
- the compound inhibits the reaction [phenethyl isothiocyanate affects the localization of CYCS protein] (PMID 16054126)
- the compound inhibits the reaction [Arsenic Trioxide results in increased cleavage of DBNL protein] (PMID 15637062)
- the compound inhibits the reaction [phenethyl isothiocyanate affects the localization of DIABLO protein] (PMID 16054126)
- the compound inhibits the reaction [deoxynivalenol results in increased cleavage of GSDME protein] (PMID 35925383)
- the compound inhibits the reaction [NSC606985 results in decreased expression of HNRNPK protein] (PMID 19747914)
- the compound inhibits the reaction [deoxynivalenol results in increased secretion of IL1B protein] (PMID 35925383)
- the compound inhibits the reaction [IL1B protein results in increased cleavage of PARP1 protein] (PMID 17404069)
- the compound inhibits the reaction [deoxynivalenol results in increased secretion of IL6 protein] (PMID 35925383)
- the compound inhibits the reaction [PRAM1 protein promotes the reaction [Arsenic Trioxide results in increased phosphorylation of JUN protein]] (PMID 15637062)
- the compound promotes the reaction [Hydrogen Peroxide results in increased phosphorylation of MAPK8 protein] (PMID 38104653)
- the compound promotes the reaction [nickel chloride results in increased phosphorylation of MAPK8 protein] (PMID 38104653)
- the compound inhibits the reaction [Benzalkonium Compounds analog results in increased cleavage of PARP1 protein] (PMID 31982400)
- the compound inhibits the reaction [Cetylpyridinium results in increased cleavage of PARP1 protein] (PMID 31982400)
- the compound inhibits the reaction [deoxynivalenol results in decreased expression of and results in increased cleavage of PARP1 protein] (PMID 35925383)
- the compound inhibits the reaction [nilotinib results in increased cleavage of PARP1 protein] (PMID 26549707)
- the compound inhibits the reaction [Resveratrol results in increased cleavage of PARP1 protein] (PMID 24264887)
- the compound inhibits the reaction [sodium arsenite results in increased cleavage of PARP1 protein] (PMID 21642427)
- the compound inhibits the reaction [MK-8776 results in increased degradation of and results in decreased expression of PML protein mutant form] (PMID 37406967)
- the compound inhibits the reaction [Ouabain results in increased cleavage of ROCK1 protein] (PMID 20661774)
- the compound inhibits the reaction [CD 437 results in increased cleavage of SP1 protein] (PMID 9343396)
- the compound results in decreased susceptibility to [Genistein co-treated with TNFSF10 protein] (PMID 19497411)
- the compound inhibits the reaction [phenethyl isothiocyanate results in decreased expression of XIAP protein] (PMID 16054126)
- the compound inhibits the reaction [Resveratrol results in increased expression of XIAP protein] (PMID 12689943)

Effects on cell and tissue processes:
- the compound inhibits the reaction [dianhydro-3,4-diacetylgalactitol results in increased activation of cysteine-type endopeptidase activity involved in apoptotic process], in HL-60 Cells (PMID 11978198, 12567892)
- the compound inhibits the reaction [Cadmium affects apoptotic DNA fragmentation], in U937 Cells (PMID 10970901)
- the compound inhibits the reaction [Mitomycin results in increased apoptotic DNA fragmentation], in Stomach, Cell Line, Tumor (PMID 10960761)
- the compound inhibits the reaction [15-deoxy-delta(12,14)-prostaglandin J2 results in increased apoptotic process], in Epithelial Cells, Cell Line, Tumor (PMID 14514760)
- the compound inhibits the reaction [5-methylselenylmethyl-2'-deoxyuridine results in increased apoptotic process], in HL-60 Cells (PMID 22002103)
- the compound inhibits the reaction [5-phenylselenylmethyl-2'-deoxyuridine results in increased apoptotic process], in HL-60 Cells (PMID 22002103)
- the compound inhibits the reaction [[Amiodarone co-treated with TNFSF10] results in increased apoptotic process], in Neuroglia, Cell Line, Tumor (PMID 21292685)
- the compound inhibits the reaction [[Arsenic Trioxide co-treated with phytosphingosine] results in increased apoptotic process], in U937 Cells (PMID 17237268)
- the compound inhibits the reaction [catechol results in increased apoptotic process], in K562 Cells (PMID 23776099)
- the compound inhibits the reaction [CD 437 results in increased apoptotic process], in Jurkat Cells (PMID 9343396)
- the compound inhibits the reaction [Celecoxib results in increased apoptotic process], in HeLa Cells (PMID 15197583)
- the compound inhibits the reaction [Celecoxib results in increased apoptotic process], in Cervix Uteri, Cell Line, Tumor (PMID 15197583)
- the compound inhibits the reaction [Deferoxamine promotes the reaction [manganese chloride results in increased apoptotic process]], in Neurons, Cell Line, Tumor (PMID 23764342)
- the compound inhibits the reaction [Flavonols results in increased apoptotic process], in U937 Cells (PMID 28235426)
- the compound inhibits the reaction [Flavonols results in increased apoptotic process], in Blood, Cell Line, Tumor (PMID 28235426)
- the compound inhibits the reaction [Gemcitabine results in increased apoptotic process], in Lung, Cell Line, Tumor (PMID 15476743)
- the compound inhibits the reaction [[Glucose deficiency co-treated with Acetylcysteine] results in increased apoptotic process], in Lung, Cell Line, Tumor (PMID 17309078)
- the compound inhibits the reaction [[Glucose deficiency co-treated with CAT] results in increased apoptotic process], in Lung, Cell Line, Tumor (PMID 17309078)
- the compound inhibits the reaction [[Glucose deficiency co-treated with Tetradecanoylphorbol Acetate] results in increased apoptotic process], in Lung, Cell Line, Tumor (PMID 17309078)
- the compound inhibits the reaction [hydroquinone results in increased apoptotic process], in K562 Cells (PMID 23776099)
- the compound inhibits the reaction [hydroxyhydroquinone results in increased apoptotic process], in K562 Cells (PMID 23776099)
- the compound inhibits the reaction [Luteolin results in increased apoptotic process], in Lung, Cell Line, Tumor (PMID 27474067)
- the compound inhibits the reaction [manganese chloride results in increased apoptotic process], in Neurons, Cell Line, Tumor (PMID 23764342)
- the compound inhibits the reaction [Morphine results in increased apoptotic process], in Aborted Fetus, Neurons, Cells, Cultured (PMID 12015209)
- the compound inhibits the reaction [Morphine results in increased apoptotic process], in Aborted Fetus, Microglia, Cells, Cultured (PMID 12015209)
- the compound inhibits the reaction [Organometallic Compounds results in increased apoptotic process], in HL-60 Cells (PMID 18760261)
- the compound inhibits the reaction [[Oxaliplatin co-treated with Ursodeoxycholic Acid] results in increased apoptotic process], in Hep G2 Cells (PMID 19728331)
- the compound inhibits the reaction [Paclitaxel results in increased apoptotic process], in Osteoblasts, Cell Line, Tumor (PMID 10502406)
- the compound inhibits the reaction [Phenol results in increased apoptotic process], in K562 Cells (PMID 23776099)
- the compound inhibits the reaction [Resveratrol results in increased apoptotic process], in Nasopharynx, Tumor Cells, Cultured (PMID 24264887)
- the compound inhibits the reaction [SM-1 compound results in increased apoptotic process], in Lung, Cell Line, Tumor (PMID 27488460)
- the compound inhibits the reaction [SM-1 compound results in increased apoptotic process], in A549 Cells (PMID 27488460)
- the compound inhibits the reaction [SM-1 compound results in increased apoptotic process], in Liver, Cell Line, Tumor (PMID 27488460)
- the compound inhibits the reaction [SM-1 compound results in increased apoptotic process], in Hep G2 Cells (PMID 27488460)
- the compound inhibits the reaction [TP53 protein results in increased apoptotic process], in T-Lymphocytes, Tumor Cells, Cultured (PMID 9395239)
- the compound inhibits the reaction [Ursodeoxycholic Acid promotes the reaction [Irinotecan results in increased apoptotic process]], in HT29 Cells (PMID 16432164)
- the compound inhibits the reaction [Ursodeoxycholic Acid results in increased apoptotic process], in Stomach, Cell Line, Tumor (PMID 21362627)
- the compound inhibits the reaction [9-hydroxycanthin-6-one results in increased cell death], in Ovary, Tumor Cells, Cultured (PMID 29225138)
- the compound inhibits the reaction [nilotinib results in increased cell death], in Ovary, Cell Line, Tumor (PMID 26549707)
- the compound inhibits the reaction [Quinacrine results in increased cell death], in U937 Cells (PMID 28867437)
- the compound inhibits the reaction [Cadmium Compounds results in decreased cell population proliferation], in Esophagus, Cell Line, Tumor (PMID 25684395)
- the compound inhibits the reaction [Cantharidin results in decreased cell population proliferation], in Skin, Cell Line, Tumor (PMID 27113412)
- the compound inhibits the reaction [demethoxyfumitremorgin C results in decreased cell population proliferation], in Prostate, Cell Line, Tumor (PMID 28359723)
- the compound inhibits the reaction [Edaravone analog results in decreased cell population proliferation], in Esophagus, Cell Line, Tumor (PMID 25684395)
- the compound inhibits the reaction [salicyl hydrazide analog results in decreased cell population proliferation], in Esophagus, Cell Line, Tumor (PMID 25684395)
- the compound inhibits the reaction [[Tretinoin co-treated with 4-methylhistamine] results in decreased cell population proliferation], in HL-60 Cells (PMID 27368152)
- the compound inhibits the reaction [[Tretinoin co-treated with Clozapine] results in decreased cell population proliferation], in HL-60 Cells (PMID 27368152)
- the compound inhibits the reaction [3-(2-hydroxy-4-(1,1-dimethylheptyl)phenyl)-4-(3-hydroxypropyl)cyclohexanol results in decreased cellular metabolic process], in Muscles, Cell Line, Tumor (PMID 33174160)
- the compound inhibits the reaction [APP protein modified form results in decreased cellular metabolic process], in Neurons, Cell Line, Tumor (PMID 28721267)
- the compound inhibits the reaction [Arsenic Trioxide results in decreased cellular metabolic process], in K562 Cells (PMID 32305283)
- the compound inhibits the reaction [Arsenic Trioxide results in decreased cellular metabolic process], in Blood, Cell Line, Tumor (PMID 32305283)
- the compound inhibits the reaction [deoxynivalenol results in decreased cellular metabolic process], in Hepatocytes, Cell Line (PMID 35925383)
- the compound inhibits the reaction [dorsomorphin results in decreased cellular metabolic process], in U937 Cells (PMID 31900833)
- the compound inhibits the reaction [Glycyrrhizic Acid results in decreased cellular metabolic process], in Cervix Uteri, Cell Line, Tumor (PMID 35844403)
- the compound inhibits the reaction [sepantronium promotes the reaction [venetoclax results in decreased cellular metabolic process]], in K562 Cells (PMID 31837377)
- the compound inhibits the reaction [sepantronium results in decreased cellular metabolic process], in K562 Cells (PMID 31837377)
- the compound inhibits the reaction [venetoclax promotes the reaction [sepantronium results in decreased cellular metabolic process]], in K562 Cells (PMID 31837377)
- the compound inhibits the reaction [[10'(Z),13'(E),15'(E)-heptadecatrienylhydroquinone affects mitotic cell cycle process] which affects G0 to G1 transition], in Hepatocytes, Cell Line, Tumor (PMID 23088786)
- the compound inhibits the reaction [casticin results in increased negative regulation of cell population proliferation], in Mouth, Cell Line, Tumor (PMID 29098808)
- the compound inhibits the reaction [Curcumin results in increased negative regulation of cell population proliferation], in Skin, Melanocytes, Cell Line, Tumor (PMID 34994998)
- the compound inhibits the reaction [nimbolide results in increased negative regulation of cell population proliferation], in Hepatocytes, Cell Line, Tumor (PMID 29962003)
- the compound inhibits the reaction [surfactin peptide results in increased negative regulation of cell population proliferation], in Osteoblasts, Cell Line, Tumor (PMID 34850538)
- the compound inhibits the reaction [Benzalkonium Compounds analog results in increased peptidase activator activity involved in apoptotic process], in A549 Cells (PMID 31982400)
- the compound inhibits the reaction [Cetylpyridinium results in increased peptidase activator activity involved in apoptotic process], in A549 Cells (PMID 31982400)
- the compound inhibits the reaction [geranylgeraniol results in increased positive regulation of apoptotic DNA fragmentation], in U937 Cells (PMID 9175767)
- the compound inhibits the reaction [2,3-dihydroquinolin-4(1H)-one analog results in increased positive regulation of apoptotic process], in HL-60 Cells (PMID 32109484)
- the compound inhibits the reaction [2,5-diaziridinyl-3-(hydroxymethyl)-6-methyl-1,4-benzoquinone analog results in increased positive regulation of apoptotic process], in Lung, Cell Line, Tumor (PMID 26630137)
- the compound inhibits the reaction [2-amino-8-(4-(2-hydroxyethoxy)cyclohexyl)-6-(6-methoxypyridin-3-yl)-4-methylpyrido(2,3-d)pyrimidin-7(8H)-one affects positive regulation of apoptotic process], in Liver, Cell Line, Tumor (PMID 23639247)
- the compound inhibits the reaction [2-amino-8-(4-(2-hydroxyethoxy)cyclohexyl)-6-(6-methoxypyridin-3-yl)-4-methylpyrido(2,3-d)pyrimidin-7(8H)-one affects positive regulation of apoptotic process], in Hep G2 Cells (PMID 23639247)
- the compound inhibits the reaction [3-bromoacetylamino benzoic acid ethyl ester results in increased positive regulation of apoptotic process], in Precursor Cells, T-Lymphoid, Cell Line, Tumor (PMID 11077052)
- the compound inhibits the reaction [borrelidin results in increased positive regulation of apoptotic process], in Human Umbilical Vein Endothelial Cells (PMID 14563161)
- the compound inhibits the reaction [Cannabidiol results in increased positive regulation of apoptotic process], in Neural Stem Cells, Cell Line, Tumor (PMID 30713602)
- the compound inhibits the reaction [ceric oxide results in increased positive regulation of apoptotic process], in Lung, Cell Line, Tumor (PMID 24987704)
- the compound inhibits the reaction [platycodin D results in increased positive regulation of apoptotic process], in Hep G2 Cells (PMID 24048756)
- the compound inhibits the reaction [Quercetin results in increased positive regulation of apoptotic process], in Mammary Glands, Human, Cell Line, Tumor (PMID 19017364)
- the compound inhibits the reaction [3-bromoacetylamino benzoic acid ethyl ester results in increased positive regulation of cell death], in MCF-7 Cells (PMID 11077052)
- the compound inhibits the reaction [platycodin D results in increased positive regulation of cysteine-type endopeptidase activity involved in apoptotic process], in Cell Line, Tumor (PMID 18804340)
- the compound inhibits the reaction [deoxynivalenol results in increased pyroptosis], in Hepatocytes, Cell Line (PMID 35925383)
- the compound inhibits the reaction [Soot analog results in increased reactive oxygen species biosynthetic process], in A549 Cells (PMID 30240709)

Compound: benzoylcarbonyl-aspartyl-glutamyl-valyl-aspartyl-fluoromethyl ketone (MeSH C110772)
